MNXR204244: reaction in the MetaNetX namespace

Reaction: L-lysine (MNXM1364268) + 2 L-arginine (MNXM739527) = Arginyl-Arginyl-Lysine (MNXM1560561) + 2 H2O (WATER)
Mass and charge balanced.
Compounds:
- L-lysine (MNXM1364268; chebi:32551), C6H15N2O2, charge 1, SMILES [NH3+]CCCC[C@H]([NH3+])C(=O)[O-]
- L-arginine (MNXM739527; chebi:32682), C6H15N4O2, charge 1, SMILES NC(=[NH2+])NCCC[C@H]([NH3+])C(=O)[O-]
- Arginyl-Arginyl-Lysine (MNXM1560561; vmhM:argarglys), C18H41N10O4, charge 3, SMILES [H]/N=C(/N)NCCCC(N=C(O)C([NH3+])CCCNC(N)=[NH2+])C(O)=NC(CCCC[NH3+])C(=O)O
- H2O (WATER; mnx:WATER), H2O, charge 0, SMILES [H]O[H]

The same reaction in each source database:
- VMH ARGARGLYSr: 2 Water + Arginyl-Arginyl-Lysine => L-lysine + 2 L-arginine
